1,2-Diacyl-sn-glycerol (1-(11Z)-octadecenoyl,2-(9Z)-octadecenoyl, 18:1(11Z)/18:1(9Z)) (cpd30068) in ModelSEED biochemistry

Formed in:
- H2O + 1-(11Z)-octadecenoyl,2-(9Z)-octadecenoyl-sn-glycerol 3-phosphate <=> Phosphate + 1,2-Diacyl-sn-glycerol (1-(11Z)-octadecenoyl,2-(9Z)-octadecenoyl, 18:1(11Z)/18:1(9Z)) (rxn35003)
- H2O + Triacylglycerol (18:1(11Z)/18:1(9Z)/16:0) <=> H+ + Palmitate + 1,2-Diacyl-sn-glycerol (1-(11Z)-octadecenoyl,2-(9Z)-octadecenoyl, 18:1(11Z)/18:1(9Z)) (rxn35117)
- H2O + Triacylglycerol (18:1(11Z)/18:1(9Z)/18:0) <=> H+ + ocdca + 1,2-Diacyl-sn-glycerol (1-(11Z)-octadecenoyl,2-(9Z)-octadecenoyl, 18:1(11Z)/18:1(9Z)) (rxn35118)
- H2O + Triacylglycerol (18:1(11Z)/18:1(9Z)/18:1(11Z)) <=> H+ + octadecenoate + 1,2-Diacyl-sn-glycerol (1-(11Z)-octadecenoyl,2-(9Z)-octadecenoyl, 18:1(11Z)/18:1(9Z)) (rxn35119)
- H2O + Triacylglycerol (18:1(11Z)/18:1(9Z)/18:1(9Z)) <=> H+ + 1,2-Diacyl-sn-glycerol (1-(11Z)-octadecenoyl,2-(9Z)-octadecenoyl, 18:1(11Z)/18:1(9Z)) + octadecenoate (18:1(9Z)) (rxn35120)
- H2O + Triacylglycerol (18:1(11Z)/18:1(9Z)/18:3(5Z,9Z,12Z)) <=> H+ + 1,2-Diacyl-sn-glycerol (1-(11Z)-octadecenoyl,2-(9Z)-octadecenoyl, 18:1(11Z)/18:1(9Z)) + pinolenic acid (18:3(5Z,9Z,12Z)) (rxn35121)
- H2O + Triacylglycerol (18:1(11Z)/18:1(9Z)/18:4(5Z,9Z,12Z,15Z)) <=> 1,2-Diacyl-sn-glycerol (1-(11Z)-octadecenoyl,2-(9Z)-octadecenoyl, 18:1(11Z)/18:1(9Z)) + coniferonic acid (18:4(5Z,9Z,12Z,15Z)) (rxn35122)
Consumed in:
- Palmitoyl-CoA + 1,2-Diacyl-sn-glycerol (1-(11Z)-octadecenoyl,2-(9Z)-octadecenoyl, 18:1(11Z)/18:1(9Z)) <=> CoA + Triacylglycerol (18:1(11Z)/18:1(9Z)/16:0) (rxn34823)
- octadecanoyl-CoA + 1,2-Diacyl-sn-glycerol (1-(11Z)-octadecenoyl,2-(9Z)-octadecenoyl, 18:1(11Z)/18:1(9Z)) <=> CoA + Triacylglycerol (18:1(11Z)/18:1(9Z)/18:0) (rxn34824)
- 1,2-Diacyl-sn-glycerol (1-(11Z)-octadecenoyl,2-(9Z)-octadecenoyl, 18:1(11Z)/18:1(9Z)) + (11Z)-octadecenoyl-coa <=> CoA + Triacylglycerol (18:1(11Z)/18:1(9Z)/18:1(11Z)) (rxn34825)
- Oleoyl-CoA + 1,2-Diacyl-sn-glycerol (1-(11Z)-octadecenoyl,2-(9Z)-octadecenoyl, 18:1(11Z)/18:1(9Z)) <=> CoA + Triacylglycerol (18:1(11Z)/18:1(9Z)/18:1(9Z)) (rxn34826)
- 1,2-Diacyl-sn-glycerol (1-(11Z)-octadecenoyl,2-(9Z)-octadecenoyl, 18:1(11Z)/18:1(9Z)) + pinolenyl-coa <=> CoA + Triacylglycerol (18:1(11Z)/18:1(9Z)/18:3(5Z,9Z,12Z)) (rxn34827)
- 1,2-Diacyl-sn-glycerol (1-(11Z)-octadecenoyl,2-(9Z)-octadecenoyl, 18:1(11Z)/18:1(9Z)) + coniferonyl-coa <=> CoA + Triacylglycerol (18:1(11Z)/18:1(9Z)/18:4(5Z,9Z,12Z,15Z)) (rxn34828)
- S-Adenosyl-L-methionine + 1,2-Diacyl-sn-glycerol (1-(11Z)-octadecenoyl,2-(9Z)-octadecenoyl, 18:1(11Z)/18:1(9Z)) <=> H+ + 5-Methylthioadenosine + diacylglycerolhomoserine (18:1(11Z)/18:1(9Z)) (rxn34844)
- H2O + 1,2-Diacyl-sn-glycerol (1-(11Z)-octadecenoyl,2-(9Z)-octadecenoyl, 18:1(11Z)/18:1(9Z)) <=> H+ + 1-monoacylglycerol (18:1(11Z)) + octadecenoate (18:1(9Z)) (rxn34873)
- ATP + 1,2-Diacyl-sn-glycerol (1-(11Z)-octadecenoyl,2-(9Z)-octadecenoyl, 18:1(11Z)/18:1(9Z)) <=> ADP + H+ + 1-(11Z)-octadecenoyl,2-(9Z)-octadecenoyl-sn-glycerol 3-phosphate (rxn34884)
- 1,2-Diacyl-sn-glycerol (1-(11Z)-octadecenoyl,2-(9Z)-octadecenoyl, 18:1(11Z)/18:1(9Z)) + 1-(11Z)-octadecenoyl,2-hexadecanoyl-sn-glycerol 3-phosphate <=> 1-octadec-11-enoyl-sn-glycerol 3-phosphate + Triacylglycerol (18:1(11Z)/18:1(9Z)/16:0) (rxn35057)
- 1,2-Diacyl-sn-glycerol (1-(11Z)-octadecenoyl,2-(9Z)-octadecenoyl, 18:1(11Z)/18:1(9Z)) + 1-(9Z)-octadecenoyl,2-hexadecanoyl-sn-glycerol 3-phosphate <=> 1-octadec-9-enoyl-sn-glycerol 3-phosphate + Triacylglycerol (18:1(11Z)/18:1(9Z)/16:0) (rxn35058)
- 1,2-Diacyl-sn-glycerol (1-(11Z)-octadecenoyl,2-(9Z)-octadecenoyl, 18:1(11Z)/18:1(9Z)) + 1-hexadecanoyl,2-(11Z)-octadecenoyl-sn-glycerol 3-phosphate <=> 1-hexadecanoyl-sn-glycerol 3-phosphate + Triacylglycerol (18:1(11Z)/18:1(9Z)/18:1(11Z)) (rxn35059)
- 1,2-Diacyl-sn-glycerol (1-(11Z)-octadecenoyl,2-(9Z)-octadecenoyl, 18:1(11Z)/18:1(9Z)) + 1-(11Z)-octadecenoyl,2-(11Z)-octadecenoyl-sn-glycerol 3-phosphate <=> 1-octadec-11-enoyl-sn-glycerol 3-phosphate + Triacylglycerol (18:1(11Z)/18:1(9Z)/18:1(11Z)) (rxn35060)
- 1,2-Diacyl-sn-glycerol (1-(11Z)-octadecenoyl,2-(9Z)-octadecenoyl, 18:1(11Z)/18:1(9Z)) + 1-(9Z)-octadecenoyl,2-(11Z)-octadecenoyl-sn-glycerol 3-phosphate <=> 1-octadec-9-enoyl-sn-glycerol 3-phosphate + Triacylglycerol (18:1(11Z)/18:1(9Z)/18:1(11Z)) (rxn35061)
- 1-Hexadecanoyl-2-(9Z-octadecenoyl)-sn-glycero-3-phosphate + 1,2-Diacyl-sn-glycerol (1-(11Z)-octadecenoyl,2-(9Z)-octadecenoyl, 18:1(11Z)/18:1(9Z)) <=> 1-hexadecanoyl-sn-glycerol 3-phosphate + Triacylglycerol (18:1(11Z)/18:1(9Z)/18:1(9Z)) (rxn35062)
- 1,2-Diacyl-sn-glycerol (1-(11Z)-octadecenoyl,2-(9Z)-octadecenoyl, 18:1(11Z)/18:1(9Z)) + 1-octadecanoyl,2-(9Z)-octadecenoyl-sn-glycerol 3-phosphate <=> 1-octadecanoyl-sn-glycerol 3-phosphate + Triacylglycerol (18:1(11Z)/18:1(9Z)/18:1(9Z)) (rxn35063)
- 1,2-Diacyl-sn-glycerol (1-(11Z)-octadecenoyl,2-(9Z)-octadecenoyl, 18:1(11Z)/18:1(9Z)) + 1-(11Z)-octadecenoyl,2-(9Z)-octadecenoyl-sn-glycerol 3-phosphate <=> 1-octadec-11-enoyl-sn-glycerol 3-phosphate + Triacylglycerol (18:1(11Z)/18:1(9Z)/18:1(9Z)) (rxn35064)
- 1,2-Diacyl-sn-glycerol (1-(11Z)-octadecenoyl,2-(9Z)-octadecenoyl, 18:1(11Z)/18:1(9Z)) + 1,2-di-(9Z)-octadecenoyl-sn-glycerol 3-phosphate <=> 1-octadec-9-enoyl-sn-glycerol 3-phosphate + Triacylglycerol (18:1(11Z)/18:1(9Z)/18:1(9Z)) (rxn35065)
- CDPethanolamine + 1,2-Diacyl-sn-glycerol (1-(11Z)-octadecenoyl,2-(9Z)-octadecenoyl, 18:1(11Z)/18:1(9Z)) <=> CMP + H+ + phosphatidylethanolamine (18:1(11Z)/18:1(9Z)) (rxn35162)